Possible Homo sapiens genes, matched automatically to the figure's text: EGF, NGF, LTA, CD40, TIRAP, 100187907, TRADD, RELB, HDAC2
Possible Mus musculus genes, matched automatically to the figure's text: Gh, Egf, Ngf, Lta, Cd40, Br, Tirap, Tradd, Rip, Relb, Hdac2

Caption: Functional interactions between genes under positive selection in the NF-ĸB signaling pathway (ingenuity pathway analysis, IPA). Genes with functionally relevant amino-acid substitutions (PROVEAN score ≤ −2.5) coloured in yellow. Possible downstream damaging effects of these genes were visualized using the molecule activity predictor (MAP) tool in IPA (see prediction legend). These highlight changes in responses to hypoxia and inflammation.
Paper: Comparative genomics of cetartiodactyla: energy metabolism underpins the transition to an aquatic lifestyle. Davina Derous, et al. Conserv Physiol. 2021;9(1):coaa136. PMC7816800, F6
Pathway figure: Functional interactions between genes under positive selection in the NF-ĸB signaling pathway (ingenuity pathway analysis, IPA)
